Organism: Escherichia coli K-12 MG1655
EC: 1.1.1.159
General function: Involved in oxidoreductase activity
Specific function: 7-alpha-dehydroxylation of cholic acid, yielding deoxycholic acid and lithocholic acid, respectively. Highest affinity with taurochenodeoxycholic acid

Metabolites:
3-Alpha,7-alpha,12-alpha-trihydroxy-5-beta-cholanate; Cholic acid; NAD; NADH

Gene Ontology:
Function: binding; catalytic activity; oxidoreductase activity
Process: metabolic process; oxidation reduction

References:
PMID 9097039, PMID 9278503, PMID 16738553, PMID 9722677, PMID 8672472, PMID 2007545

Protein: 7-alpha-hydroxysteroid dehydrogenase (hdhA, b1619, UniProt P0AET8); also called 7-alpha-HSDH